Type: synthetic organic, approved drug

Targets:
1. M1 receptor [Chrm1] (antagonist, selective; pKi 8.5; rat; PMID 2904117)
2. M2 receptor [Chrm2] (antagonist; pKi 8.1; rat; PMID 2904117)

Ligand: ethopropazine